tannic acid
Mus musculus, Comparative Toxicogenomics Database, MeSH C000726650

Interactions in context:
- tannic acid affects the reaction [sodium arsenate affects the expression of AFP protein] (PMID 37797956)
- tannic acid affects the reaction [sodium arsenate affects the expression of CEACAM20 protein] (PMID 37797956)
- [sodium arsenate co-treated with tannic acid] affects the expression of PTH protein (PMID 37797956)

Effects on cell and tissue processes:
- tannic acid affects response to arsenic-containing substance, in Serum (PMID 37797956)
- [tannic acid affects response to arsenic-containing substance] which affects the abundance of Calcitriol, in Serum (PMID 37797956)
